Synthetic pathway to receptors CZ016 and MC001–MC014
Design, synthesis and application of carbazole macrocycles in anion sensors. Alo Rüütel, et al. Beilstein J Org Chem. 2020;16:1901-1914. PMC7418101, S1

The synthetic pathway to receptors CZ016 and MC001–MC014. The reaction yield for 2–3a/3b is given as a sum for two compounds, as they were inseparable by purification.
